Relations of Homo sapiens YIPF1 in Comparative Toxicogenomics Database, through Pathway Commons
This database curates links between chemicals and genes. Its gene-to-gene pairs are inferred by rule, often only because both genes are linked to the same chemical, so the cited papers may not show a direct effect.

YIPF1 has its expression controlled by INS [PMID 28628672].
YIPF1 is affected by 2-methylcholine [PMID 21179406]; 3-isobutyl-1-methyl-7H-xanthine [PMID 28628672]; Arsenic [PMID 25304211]; acrylamide [PMID 32763439]; benzo[a]pyrene [PMID 27901495]; bisphenol A [PMID 28628672]; bisphenol F [PMID 28628672]; dexamethasone [PMID 28628672]; dicrotophos [PMID 28302478]; disodium selenite [PMID 24383545]; indometacin [PMID 28628672]; ozone [PMID 35430440]; sunitinib [PMID 31533062]; valproic acid [PMID 29154799].